Pathway: XMP biosynthesis via salvage pathway
Organism: Yersinia pestis bv. Antiqua (strain Antiqua)

Class: Purine metabolism

Sub-pathway: XMP from xanthine
Step 1 of 1: Xanthine-guanine phosphoribosyltransferase, gene gpt (YPA_2717), UniProt Q1C4E3, EC 2.4.2.-, 2.4.2.22
  guanine + 5-phospho-alpha-D-ribose 1-diphosphate => GMP + diphosphate [RHEA:25424]
  xanthine + 5-phospho-alpha-D-ribose 1-diphosphate => XMP + diphosphate [RHEA:10800]
  hypoxanthine + 5-phospho-alpha-D-ribose 1-diphosphate => IMP + diphosphate [RHEA:17973]
  Cofactors: Mg(2+)
  Location: Cell inner membrane; Peripheral membrane protein
  Function: Purine salvage pathway enzyme that catalyzes the transfer of the ribosyl-5-phosphate group from 5-phospho-alpha-D-ribose 1-diphosphate (PRPP) to the N9 position of the 6-oxopurines guanine and xanthine to form the corresponding ribonucleotides GMP (guanosine 5'-monophosphate) and XMP (xanthosine 5'-monophosphate), with the release of PPi. To a lesser extent, also acts on hypoxanthine.
  Evidence for the pathway: by sequence model
